# SOD1-CCS1 superoxide dismutase heterodimer
Organism: Saccharomyces cerevisiae S288C
Complex Portal accession: CPX-2267
Assembly: Heterodimer

Complex formation results in the activationof the antioxidant enzyme copper, zinc superoxide dismutase,SOD1 which protects cells against oxygen stress and reactive oxygen species by converting superoxide radicals into water and hydrogen peroxide. SOD1 (CPX-2896) activation involves insertion of copper and oxidation of an intrasubunit disulfide bond. Insertion of copper is required for any enzymatic activity. Oxidation of the disulfide bond is required to increase the enzymatic activity from approximately 10 % in disulfide-reduced SOD1 to 100 % in disulfide-oxidized SOD1. The copper chaperone, CCS1 (CPX-2895), both delivers the copper and oxidises the disulfide bond.

Properties: Zinc-binding at His-16 of CCS1 and Glu-43 of apo-SOD1 is required for this heterodimerization.

Gene Ontology: removal of superoxide radicals (GO:0019430); copper ion transport (GO:0006825); superoxide dismutase complex (GO:1902693); superoxide dismutase copper chaperone activity (GO:0016532)

Components:
copper(2+) (CHEBI:29036), 2 copies
zinc(2+) (CHEBI:29105), 1 copy
SOD1 (Superoxide dismutase [Cu-Zn], UniProt P00445), 1 copy
CCS1 (Superoxide dismutase 1 copper chaperone, UniProt P40202), 1 copy

EC: 1.15.1.1
Rhea reactions: RHEA:20696
PDB structures: 1jk9
Evidence: physical interaction evidence used in manual assertion (ECO:0000353); intact:EBI-15500104
References: PMID 11524675, PMID 9295278